UMP biosynthesis via de novo pathway in Vibrio atlanticus (strain LGP32) (Vibrio splendidus (strain Mel32))

Class: Pyrimidine metabolism

Sub-pathway: (S)-dihydroorotate from bicarbonate
Step 3 of 3: Dihydroorotase, gene pyrC (VS_II0272), UniProt B7VQP0, EC 3.5.2.3
  (S)-dihydroorotate + H2O = N-carbamoyl-L-aspartate + H(+) [RHEA:24296]
  Cofactors: Zn(2+)
  Evidence for the pathway: by sequence model

Sub-pathway: orotate from (S)-dihydroorotate (quinone route)
Step 1 of 1: Dihydroorotate dehydrogenase (quinone), gene pyrD (VS_1422), UniProt B7VNK9, EC 1.3.5.2
  (S)-dihydroorotate + a quinone = orotate + a quinol [RHEA:30187]
  Cofactors: FMN
  Location: Cell membrane; Peripheral membrane protein
  Function: Catalyzes the conversion of dihydroorotate to orotate with quinone as electron acceptor.
  Evidence for the pathway: by sequence model

Sub-pathway: UMP from orotate
Step 1 of 2: Orotate phosphoribosyltransferase, gene pyrE (VS_0178), UniProt B7VHJ8, EC 2.4.2.10
  orotidine 5'-phosphate + diphosphate = orotate + 5-phospho-alpha-D-ribose 1-diphosphate [RHEA:10380]
  Cofactors: Mg(2+)
  Function: Catalyzes the transfer of a ribosyl phosphate group from 5-phosphoribose 1-diphosphate to orotate, leading to the formation of orotidine monophosphate (OMP).
  Evidence for the pathway: by sequence model
Step 2 of 2: Orotidine 5'-phosphate decarboxylase, gene pyrF (VS_2053), UniProt B7VH29, EC 4.1.1.23
  orotidine 5'-phosphate + H(+) = UMP + CO2 [RHEA:11596]
  Evidence for the pathway: by sequence model
